CUR1 (SGD:S000006362)
GO-CAM causal activity model. Organism: Saccharomyces cerevisiae S288C.

Annotated activities:
- CUR1 acts in protein localization to nucleus [PMID 22718905]
- CUR1 acts in intracellular protein transport [PMID 22718905]
- CUR1 acts in protein folding [PMID 22718905]
- CUR1 has protein-folding chaperone binding; input SIS1 [PMID 22718905]
Other statements:
- CUR1 (located in nucleus) [PMID 22718905]